mmu-miR-3094-5p
Mus musculus, miRTarBase

Content: experimentally tested microRNA to target interactions; genes are those of the organism named

Weak evidence from HITS-CLIP, PMID 21258322 (1):
Pkd2

Weak evidence from HITS-CLIP, PMID 23142080 (3):
Cpm Cpne1 Steap2

Weak evidence from HITS-CLIP, PMID 23597149 (1):
- Zdhhc3 (zinc finger, DHHC domain containing 3)

Weak evidence from HITS-CLIP, PMID 25083871 (2):
6030458C11Rik Ints12
